Organism: Picea sitchensis (Sitka spruce) (Pinus sitchensis)

Member: (-)-alpha-pinene synthase 2, chloroplastic, UniProt Q6XDB5, EC 4.2.3.119, 4.2.3.120
  (2E)-geranyl diphosphate = (1S,5S)-alpha-pinene + diphosphate [RHEA:25488] PMID:12970502
  (2E)-geranyl diphosphate = (1S,5S)-beta-pinene + diphosphate [RHEA:25496] PMID:12970502
  Cofactors: Mg(2+), Mn(2+)
  Location: Plastid, chloroplast
  Evidence for the pathway: experimental (PMID:12970502)
Member: (+)-3-carene synthase 1, chloroplastic, gene TPS-3car1, UniProt F1CKI6, EC 4.2.3.107
  (2E)-geranyl diphosphate = (+)-car-3-ene + diphosphate [RHEA:32539] PMID:21323772
  Cofactors: Mg(2+), Mn(2+)
  Location: Plastid, chloroplast
  Evidence for the pathway: experimental (PMID:21323772)
Member: Carene synthase 2, chloroplastic, gene TPS-3car2, UniProt F1CKI8, EC 4.2.3.107
  (2E)-geranyl diphosphate = (+)-car-3-ene + diphosphate [RHEA:32539] PMID:21323772
  Cofactors: Mg(2+), Mn(2+)
  Location: Plastid, chloroplast
  Function: Terpene synthase (TPS) involved in defensive oleoresin formation in conifers in response to insect attack (e.g. white pine weevil P.strobi) or other injury.
Member: Carene synthase 3, chloroplastic, gene TPS-3car3, UniProt F1CKI9, EC 4.2.3.107
  (2E)-geranyl diphosphate = (+)-car-3-ene + diphosphate [RHEA:32539] PMID:21323772
  Cofactors: Mg(2+), Mn(2+)
  Location: Plastid, chloroplast
Member: 1,8-cineole synthase, chloroplastic, gene TPS-Cin, UniProt C0PT35, EC 4.2.3.108
  (2E)-geranyl diphosphate + H2O = 1,8-cineole + diphosphate [RHEA:32543] PMID:21385377
  Cofactors: Mg(2+), Mn(2+)
  Location: Plastid, chloroplast
  Function: Terpene synthase (TPS) involved in the biosynthesis of monoterpene natural products included in conifer oleoresin secretions and volatile emissions; these compounds contribute to biotic and abiotic stress defense against herbivores and pathogens (PubMed:21385377). Catalyzes the conversion of (2E)-geranyl diphosphate (GPP) to 1,8-cineole (PubMed:21385377).
  Evidence for the pathway: experimental (PMID:21385377)
Member: Isopimaradiene synthase, chloroplastic, gene TPS-Iso, UniProt F2XF92, EC 4.2.3.-
  (+)-copalyl diphosphate = isopimara-8(14),15-diene + diphosphate [RHEA:32003] PMID:21385377
  Cofactors: Mg(2+), Mn(2+)
  Location: Plastid, chloroplast
  Function: Terpene synthase (TPS) involved in the biosynthesis of diterpene natural products included in conifer oleoresin secretions and volatile emissions; these compounds contribute to biotic and abiotic stress defense against herbivores and pathogens (PubMed:21385377). Catalyzes the conversion of (+)-copalyl diphosphate ((+)-CPP) to isopimaradiene (PubMed:21385377).
  Evidence for the pathway: experimental (PMID:21385377)
Member: Bifunctional levopimaradiene synthase, chloroplastic, gene TPS-LAS, UniProt F2XFB2, EC 4.2.3.18, 4.2.3.32
  (+)-copalyl diphosphate = abieta-8(14),12-diene + diphosphate [RHEA:25548] PMID:21385377
  (+)-copalyl diphosphate = abieta-7,13-diene + diphosphate [RHEA:13873] PMID:21385377
  Cofactors: Mg(2+), Mn(2+)
  Location: Plastid, chloroplast
  Evidence for the pathway: experimental (PMID:21385377)
Member: (-)-limonene synthase, chloroplastic, gene TPS-Lim, UniProt Q20HU7, EC 4.2.3.16
  (2E)-geranyl diphosphate => (4S)-limonene + diphosphate [RHEA:12869] PMID:16415217
  Cofactors: Mg(2+), Mn(2+)
  Location: Plastid, chloroplast
  Evidence for the pathway: experimental (PMID:16415217)
Member: (R)-linalool synthase 1, chloroplastic, gene TPS-Lin-1, UniProt F2XFA6, EC 4.2.3.26
  (2E)-geranyl diphosphate + H2O = (R)-linalool + diphosphate [RHEA:15809] PMID:21385377
  Cofactors: Mg(2+), Mn(2+)
  Location: Plastid, chloroplast
  Function: Terpene synthase (TPS) involved in the biosynthesis of monoterpene natural products included in conifer oleoresin secretions and volatile emissions; these compounds contribute to biotic and abiotic stress defense against herbivores and pathogens (PubMed:21385377). Catalyzes the conversion of (2E)-geranyl diphosphate (GPP) to (R)-linalool (PubMed:21385377).
  Evidence for the pathway: experimental (PMID:21385377)
Member: (R)-linalool synthase 2, chloroplastic, gene TPS-Lin-2, UniProt C0PPR1, EC 4.2.3.26
  (2E)-geranyl diphosphate + H2O = (R)-linalool + diphosphate [RHEA:15809] PMID:21385377
  Cofactors: Mg(2+), Mn(2+)
  Location: Plastid, chloroplast
  Function: Terpene synthase (mono-TPS) involved in the biosynthesis of monoterpene natural products included in conifer oleoresin secretions and volatile emissions; these compounds contribute to biotic and abiotic stress defense against herbivores and pathogens (PubMed:21385377). Catalyzes the conversion of (2E)-geranyl diphosphate (GPP) to (R)-linalool (PubMed:21385377).
  Evidence for the pathway: experimental (PMID:21385377)
Member: Alpha-longipinene synthase, gene TPS-Lonp, UniProt C0PPM5, EC 4.2.3.80
  (2E,6E)-farnesyl diphosphate = alpha-longipinene + diphosphate [RHEA:31439] PMID:21385377
  Cofactors: Mg(2+), Mn(2+)
  Evidence for the pathway: experimental (PMID:21385377)
Member: (-)-beta-phellandrene synthase 1, chloroplastic, gene TPS-Phel-1, UniProt F2XFA4, EC 4.2.3.52
  (2E)-geranyl diphosphate = (-)-beta-phellandrene + diphosphate [RHEA:25492] PMID:21385377
  Cofactors: Mg(2+), Mn(2+)
  Location: Plastid, chloroplast
  Evidence for the pathway: experimental (PMID:21385377)
Member: (-)-beta-phellandrene synthase 2, chloroplastic, gene TPS-Phel-2, UniProt C0PTH8, EC 4.2.3.52
  (2E)-geranyl diphosphate = (-)-beta-phellandrene + diphosphate [RHEA:25492] PMID:21385377
  Cofactors: Mg(2+), Mn(2+)
  Location: Plastid, chloroplast
  Evidence for the pathway: experimental (PMID:21385377)
Member: (-)-beta-phellandrene synthase 3, chloroplastic, gene TPS-Phel-3, UniProt F2XFA5, EC 4.2.3.52
  (2E)-geranyl diphosphate = (-)-beta-phellandrene + diphosphate [RHEA:25492] PMID:21385377
  Cofactors: Mg(2+), Mn(2+)
  Location: Plastid, chloroplast
  Evidence for the pathway: experimental (PMID:21385377)
Member: (-)-beta-phellandrene synthase 4, chloroplastic, gene TPS-Phel-4, UniProt F2XFA1, EC 4.2.3.52
  (2E)-geranyl diphosphate = (-)-beta-phellandrene + diphosphate [RHEA:25492] PMID:21385377
  Cofactors: Mg(2+), Mn(2+)
  Location: Plastid, chloroplast
  Function: Terpene synthase (TPS) involved in the biosynthesis of monoterpene natural products included in conifer oleoresin secretions and volatile emissions; these compounds contribute to biotic and abiotic stress defense against herbivores and pathogens (PubMed:21385377). Catalyzes the conversion of (2E)-geranyl diphosphate (GPP) to (-)-beta-phellandrene (PubMed:21385377).
  Evidence for the pathway: experimental (PMID:21385377)
Member: (-)-alpha-pinene synthase 1, chloroplastic, gene TPS-Pin, UniProt F2XFA8, EC 4.2.3.119, 4.2.3.120
  (2E)-geranyl diphosphate = (1S,5S)-beta-pinene + diphosphate [RHEA:25496] PMID:21385377
  (2E)-geranyl diphosphate = (1S,5S)-alpha-pinene + diphosphate [RHEA:25488] PMID:21385377
  Cofactors: Mg(2+), Mn(2+)
  Location: Plastid, chloroplast
  Function: Terpene synthase (TPS) involved in the biosynthesis of monoterpene natural products included in conifer oleoresin secretions and volatile emissions; these compounds contribute to biotic and abiotic stress defense against herbivores and pathogens (PubMed:21385377). Catalyzes the conversion of (2E)-geranyl diphosphate (GPP) to (1S,5S)-beta-pinene (PubMed:21385377).
  Evidence for the pathway: experimental (PMID:21385377)
Member: Delta-selinene-like synthase, chloroplastic, gene TPS-Sell, UniProt Q20HU6, EC 4.2.3.76
  (2E,6E)-farnesyl diphosphate = (+)-delta-selinene + diphosphate [RHEA:30423]
  Cofactors: Mg(2+), Mn(2+)
  Location: Plastid, chloroplast
  Function: Sesquiterpene synthase (sesqui-TPS) involved in the biosynthesis of sesquiterpene natural products (PubMed:16415217). Catalyzes the conversion of (2E)-geranyl diphosphate (GPP) into delta-selinene (By similarity).
  Evidence for the pathway: curator inference (PMID:16415217)
Member: (+)-sabinene synthase, chloroplastic, gene TPS-sab, UniProt F1CKJ1, EC 4.2.3.110
  (2E)-geranyl diphosphate = (1R,5R)-sabinene + diphosphate [RHEA:32547] PMID:21323772
  Cofactors: Mg(2+)
  Location: Plastid, chloroplast

Pathway: oleoresin biosynthesis (terpene metabolism) in Picea sitchensis (Sitka spruce) (Pinus sitchensis).
